Automatic matches of the figure's words to Homo sapiens gene names (unchecked): MTOR, RPTOR, PRKAA1, PRKAA2, STK11, NBR2, EPHB2, MAPK1, MAPK3, MAPK8, MAPK9, MAPK10, MIR21, ITK, SLC22A3, NOTCH1

Caption: NBR2 functions as a tumor suppressor. NBR2 is responsible for the glucose metabolism in cancer dependent on the AMPK–mTOR pathway. Glucose starvation in TME induces the expression of NBR2 depending on the LKB1–AMPK pathway. As feedback, stress-induced NBR2 enhances the activity of AMPK kinase by directly interacting with its AMPKα subunit, thereby inhibiting the proliferation of cancer cells. Based on its regulation of the AMPK–mTOR pathway, curcumin-induced NBR2 enhances the antitumor effects of curcumin by suppressing cancer proliferation and clone formation. In addition, NBR2 attenuates EMT by blocking the NOTCH1 pathway and inhibiting miR-21 expression. Moreover, NBR2 impedes Beclin1-induced cytoprotective autophagy, thereby inhibiting cancer proliferation through ERK and JNK pathways.
Paper: Long Non-Coding RNA Neighbor of BRCA1 Gene 2: A Crucial Regulator in Cancer Biology. Ting Wang, et al. Front Oncol. 2021;11:783526. PMC8674783, F3
Pathway figure: Long Non-Coding RNA Neighbor of BRCA1 Gene 2: A Crucial Regulator in Cancer Biology
